Maleamate (cpd01123) in ModelSEED biochemistry

formula C4H4NO3, charge -1, mass 114.0; SMILES NC(=O)/C=C\C(=O)[O-]; InChIKey FSQQTNAZHBEJLS-UPHRSURJSA-M

Synonyms: (2Z)-4-amino-4-oxobut-2-enoate; (Z)-4-amino-4-oxo-but-2-enoate; 2-Butenoic acid, 4-amino-4-oxo- (Z)-; Maleamic acid; maleamic acid; maleic acid monoamide

KEGG C01596; MetaCyc MALEAMATE; ChEBI 16146; BiGG malm

Formed in:
- H2O + O2 + 2,5-Dihydroxypyridine => Formate + 2 H+ + Maleamate (rxn02293)
- NH3 + Maleate <=> H2O + Maleamate (rxn02523, EC 3.5.1.107)
- O2 + 2,3,6-Trihydroxypyridine => CO2 + H+ + Maleamate (rxn07739)
- H2O + O2 + 2,6-Dihydroxynicotinate => CO2 + Formate + H+ + Maleamate (rxn07773)
- H2O + N-Formyl maleamic acid <=> Formate + H+ + Maleamate (rxn12748, EC 3.5.1.106)
Consumed in:
- H+ + Maleamate => H2O + Maleimide (rxn04032, EC 3.5.2.16)